Lethal perturbation of an Escherichia coli regulatory network is triggered by a restriction-modification system's regulator and can be mitigated by excision of the cryptic prophage Rac
Lethal perturbation of an Escherichia coli regulatory network is triggered by a restriction-modification system's regulator and can be mitigated by excision of the cryptic prophage Rac. Katarzyna Gucwa, et al. Nucleic Acids Res. 2024 Apr 12;52(6):2942-2960. PMC11014345, F10

Hypothetical model for a regulatory TF’s cascade triggered by C protein and resulting in YdaT-dependent deficient lipopolysaccharide biosynthesis and cell division. C protein (yellow hexagon) is accepted as a foreign TF, which affects a Rac locus TFs (red blocks): RacR, YdaS, YdaT. In turn, YdaT affects a genomic TF, an RcsA TF, which together with RcsB (green blocs) modulate exopolysaccharide biosynthesis. Thick lines indicate the experimentally verified pathway explained in this work, normal lines pathways known from the literature data and dashed lines pathways to be clarified in the future. Description explained in Discussion.

Candidate Homo sapiens genes, from OCR of the figure and alias matching: LONP1, CRP, CSRP1, PPIAP10, IRF6, GMDS, AKTIP
